2-oxopent-4-enoate hydratase
Rhea reaction RHEA:22580

Enzyme classification: EC 4.2.1.80, 2-oxopent-4-enoate hydratase
Equation: (S)-4-hydroxy-2-oxopentanoate = (2Z)-2-hydroxypenta-2,4-dienoate + H2O
Left side:
- (S)-4-hydroxy-2-oxopentanoate: CHEBI:73143; formula C5H7O4, charge -1; SMILES C[C@H](O)CC(=O)C(=O)[O-]
Right side:
- (2Z)-2-hydroxypenta-2,4-dienoate: CHEBI:67152; formula C5H5O3, charge -1; SMILES C=C/C=C(\O)C(=O)[O-]
- H2O [water]: CHEBI:15377; formula H2O, charge 0; SMILES O
Reaction SMILES (left to right): C[C@H](O)CC(=O)C(=O)[O-]>>C=C/C=C(\O)C(=O)[O-].[H]O[H]
Status: approved, chemically balanced.
Gene Ontology function: GO:0008684 2-oxopent-4-enoate hydratase activity
Cross-references: EcoCyc 2-OXOPENT-4-ENOATE-HYDRATASE-RXN; MetaCyc 2-OXOPENT-4-ENOATE-HYDRATASE-RXN; KEGG R02601

Enzymes curated in Swiss-Prot (25 proteins, 21 organisms):
- Escherichia coli (strain K12): mhpD, 2-keto-4-pentenoate hydratase (P77608; experimental; PMID:9492273)
- Pseudomonas putida (Arthrobacter siderocapsulatus): xylJ, 2-oxopent-4-enoate hydratase (P23107; physiological direction right-to-left; experimental; PMID:2681159); mhpD1, 2-keto-4-pentenoate hydratase 1 (Q400K2; by sequence model); mhpD2, 2-keto-4-pentenoate hydratase 2 (Q49KF9; by sequence model); mhpD3, 2-keto-4-pentenoate hydratase 3 (Q706S1; by sequence model)
- Azotobacter vinelandii (strain DJ / ATCC BAA-1303): mhpD, 2-keto-4-pentenoate hydratase (C1DRI8; by sequence model)
- Burkholderia vietnamiensis (strain G4 / LMG 22486) (Burkholderia cepacia (strain R1808)): mhpD, 2-keto-4-pentenoate hydratase (A4JPX9; by sequence model)
- Comamonas testosteroni (Pseudomonas testosteroni): mhpD, 2-keto-4-pentenoate hydratase (Q9S156; by sequence model)
- Dechloromonas aromatica (strain RCB): mhpD2, 2-keto-4-pentenoate hydratase 2 (Q47GC8; by sequence model); mhpD1, 2-keto-4-pentenoate hydratase 1 (Q47HM0; by sequence model)
- Escherichia coli (strain 55989 / EAEC): mhpD, 2-keto-4-pentenoate hydratase (B7L506; by sequence model)
- Escherichia coli (strain SMS-3-5 / SECEC): mhpD, 2-keto-4-pentenoate hydratase (B1LIN5; by sequence model)
- Escherichia coli O139:H28 (strain E24377A / ETEC): mhpD, 2-keto-4-pentenoate hydratase (A7ZI97; by sequence model)
- Escherichia coli O157:H7: mhpD, 2-keto-4-pentenoate hydratase (Q8XEC1; by sequence model)
- Escherichia coli O157:H7 (strain EC4115 / EHEC): mhpD, 2-keto-4-pentenoate hydratase (B5Z2Q5; by sequence model)
- Escherichia coli O17:K52:H18 (strain UMN026 / ExPEC): mhpD, 2-keto-4-pentenoate hydratase (B7N8Q7; by sequence model)
- Escherichia coli O7:K1 (strain IAI39 / ExPEC): mhpD, 2-keto-4-pentenoate hydratase (B7NK05; by sequence model)
- Escherichia coli O8 (strain IAI1): mhpD, 2-keto-4-pentenoate hydratase (B7M2Z8; by sequence model)
- Escherichia coli O81 (strain ED1a): mhpD, 2-keto-4-pentenoate hydratase (B7MPB7; by sequence model)
- Escherichia coli O9:H4 (strain HS): mhpD, 2-keto-4-pentenoate hydratase (A7ZWZ7; by sequence model)
- Klebsiella pneumoniae subsp. pneumoniae (strain ATCC 700721 / MGH 78578): mhpD, 2-keto-4-pentenoate hydratase (A6TAC6; by sequence model)
- Paraburkholderia phymatum (strain DSM 17167 / CIP 108236 / LMG 21445 / STM815) (Burkholderia phymatum): mhpD, 2-keto-4-pentenoate hydratase (B2JQV8; by sequence model)
- Paraburkholderia xenovorans (strain LB400): mhpD, 2-keto-4-pentenoate hydratase (Q13VU0; by sequence model)
- Pseudomonas sp: amnF, 2-oxopent-4-enoate hydratase (Q9KWS4)
- Shigella sonnei (strain Ss046): mhpD, 2-keto-4-pentenoate hydratase (Q3Z556; by sequence model)

Literature: PMID:9492273, PMID:7287632
